EC 2.3.1.162: taxadien-5alpha-ol O-acetyltransferase

Reaction catalysed:
- taxa-4(20),11-dien-5alpha-ol + acetyl-CoA = taxa-4(20),11-dien-5alpha-yl acetate + CoA
Other names: taxa-4(20),11(12)-dien-5alpha-ol O-acetyltransferase; taxadienol acetyltransferase
Comments:
- This is the third enzyme in the biosynthesis of the diterpenoid antineoplastic drug taxol (paclitaxel), which is widely used in the treatment of carcinomas, sarcomas and melanomas.
Class: Transferases (EC 2.-.-.-) > Acyltransferases (EC 2.3.-.-) > Transferring groups other than amino-acyl groups (EC 2.3.1.-)
Rhea reactions: taxa-4(20),11-dien-5alpha-ol + acetyl-CoA = taxa-4(20),11-dien-5alpha-yl acetate + CoA (RHEA:22028)
Pathways recorded on its proteins:
- Alkaloid biosynthesis; taxol biosynthesis; 10-deacetyl-2-debenzoylbaccatin III from taxa-4(20),11-dien-5alpha-ol (2)

Swiss-Prot proteins (2 in 2 organisms):
- Taxus chinensis (Chinese yew) (Taxus wallichiana var. chinensis): TAT (Q8S9G6)
- Taxus cuspidata (Japanese yew): TAT (Q9M6F0)
